# proteasome activator subunit 1 (PA28 alpha)
KEGG ortholog K06696
Symbol: PSME1

[Pathways]
- Proteasome (map03050)
- Antigen processing and presentation (map04612)

[Functional classification]
- KEGG Orthology (KO) > Brite Hierarchies > Protein families: genetic information processing > Proteasome
- Proteasome > Eukaryotic proteasome > Regulatory particles > PA28 (11S REG)

[Genes in model organisms]
- Homo sapiens (human): PSME1
- Mus musculus (house mouse): Psme1
- Rattus norvegicus (rat): Psme1
- Danio rerio (zebrafish): psme1

[Cross-references]
- GO: 0008538

[References]
- Sanchez-Martin D et al. Proteasome activator complex PA28 identified as an accessible target in prostate cancer by in vivo selection of human antibodies. Proc Natl Acad Sci U S A 110:13791-6 (2013) doi:10.1073/pnas.1300013110
